Pathway: spermidine biosynthesis
Organism: Saccharolobus islandicus (strain Y.N.15.51 / Yellowstone #2) (Sulfolobus islandicus)

Class: Amine and polyamine biosynthesis

Sub-pathway: spermidine from putrescine
Step 1 of 1: Polyamine aminopropyltransferase, gene speE (YN1551_1461), UniProt C3NHE1, EC 2.5.1.16
  S-adenosyl 3-(methylsulfanyl)propylamine + putrescine = S-methyl-5'-thioadenosine + spermidine + H(+) [RHEA:12721]
  Location: Cytoplasm
  Function: Catalyzes the irreversible transfer of a propylamine group from the amino donor S-adenosylmethioninamine (decarboxy-AdoMet) to putrescine (1,4-diaminobutane) to yield spermidine.
  Evidence for the pathway: by sequence model
